Pathway: chlorophyll biosynthesis (light-independent)
Organism: Salvinia auriculata (Eared water-moss) (Salvinia rotundifolia)

Class: Porphyrin-containing compound metabolism

Member: Light-independent protochlorophyllide reductase subunit B, gene chlB, UniProt P37855, EC 1.3.7.7
  chlorophyllide a + oxidized 2[4Fe-4S]-[ferredoxin] + 2 ADP + 2 phosphate = protochlorophyllide a + reduced 2[4Fe-4S]-[ferredoxin] + 2 ATP + 2 H2O [RHEA:28202]
  Cofactors: [4Fe-4S] cluster
  Location: Plastid, chloroplast
  Function: Component of the dark-operative protochlorophyllide reductase (DPOR) that uses Mg-ATP and reduced ferredoxin to reduce ring D of protochlorophyllide (Pchlide) to form chlorophyllide a (Chlide). This reaction is light-independent. The NB-protein (ChlN-ChlB) is the catalytic component of the complex (By similarity).
